Reaction: ATP + Adenylylsulfate <-> P1,P4-Bis(5'-adenosyl) tetraphosphate + Sulfate (SABIO-RK)